# Trisphaeridine
KEGG compound C12182
Also called: Trispheridine

Properties
Formula: C14H9NO2
Exact mass: 223.0633
Mol weight: 223.2268

Cross-references
CAS: 224-11-3
PubChem: 14328
ChEBI: 32266
KNApSAcK: C00029148
NIKKAJI: J673.498G
